Organism: Streptococcus pneumoniae (strain 70585)

Sub-pathway: D-ribose 5-phosphate from D-ribulose 5-phosphate (non-oxidative stage)
Step 1 of 1: Ribose-5-phosphate isomerase A, gene rpiA (SP70585_0864), UniProt C1C6G3, EC 5.3.1.6
  aldehydo-D-ribose 5-phosphate = D-ribulose 5-phosphate [RHEA:14657]
  Function: Catalyzes the reversible conversion of ribose-5-phosphate to ribulose 5-phosphate.
  Evidence for the pathway: by sequence model

Pathway: pentose phosphate pathway (carbohydrate degradation) in Streptococcus pneumoniae (strain 70585).
